Gpr82 mouse PMID:22216272
Organism: Mus musculus
Type: Gene Ontology causal activity model

Activities:
1. activity of Gpr82 [PMID 22216272]
   is causally upstream of or within response to insulin [PMID 22216272]

2. activity of Gpr82 [PMID 22216272]
   is causally upstream of or within response to food [PMID 22216272]

3. activity of Gpr82 [PMID 22216272]
   is causally upstream of or within adipose tissue development [PMID 22216272]

4. activity of Gpr82 [PMID 22216272]
   is causally upstream of or within triglyceride metabolic process [PMID 22216272]

5. activity of Gpr82 [PMID 22216272]
   is causally upstream of or within response to glucose [PMID 22216272]

6. activity of Gpr82 [PMID 22216272]
   is causally upstream of or within energy homeostasis [PMID 22216272]

Gene products: Gpr82